Trimetazidine May Potentially Confer Neuroprotective Effects against COVID-19-Induced Neurological Sequelae via Inhibition of Death-Associated Protein Kinase 1 (DAPK1) Signaling Pathways: An Evidenced-Based Hypothesis
Trimetazidine May Potentially Confer Neuroprotective Effects against COVID-19-Induced Neurological Sequelae via Inhibition of Death-Associated Protein Kinase 1 (DAPK1) Signaling Pathways: An Evidenced-Based Hypothesis. Ali Aghajani, et al. Tanaffos. 2023 Feb;22(2):182-186. PMC11016919, F1

Trimetazidine: possible mechanisms of neuroprotection in Covid-19-induced stroke. A) Trimetazidine inhibits mitochondrial 3-ketoacyl coenzyme A thiolase, thereby decreasing oxidation of long-chain fatty acid, but not glycolysis in the myocardium. The decreased long-chain fatty acid β-oxidation is compensated by increased use of glucose, preventing a lowered myocardial pH, and modulating energy saving. B) Trimetazidine promotes Mir-21, which leads to neuroprotection by inhibiting the PI3/PTEN signaling pathway and preventing the activation of AKT/CREB/BDNF. C) Trimetazidine inhibits ROS and NOS production.PDH: Pyruvate Dehydrogenase, PTEN: Phosphatase and tensin homolog, PI3: Phosphatidylinositol-3-kinase, AKT: protein kinase B, CREB: cAMP response Element Binding Protein. BDNF: Brian Derived Neurotrophic Factor. ROS: Reactive Oxygen Species. NOS: Nitrogen-Oxygen species.

Candidate Homo sapiens genes, from OCR of the figure and alias matching: PTEN, BDNF, BAX
